DAPK
Organism: Homo sapiens
Source: kinase.com, family

Members (5):
- DAPK1, DAPK2, DAPK3, STK17A, STK17B